OR5T2 (Homo sapiens): relations recorded in Comparative Toxicogenomics Database

OR5T2 is affected by Resveratrol [PMID 23557933]; aflatoxin B1 [PMID 27153756]; benzo[a]pyrene [PMID 27901495]; bisphenol F [PMID 31601247]; crotonaldehyde [PMID 20471460]; fulvestrant [PMID 31601247].